Relations of Homo sapiens SERINC5 in PhosphoSitePlus, through Pathway Commons

SERINC5 has its phosphorylation controlled by CDK13 [PMID 34380030].